Caption: A hypothesis-driven network model of iron-dependent neuromodulatory instability in RLS. Here, brain iron is positioned as a central regulatory variable governing the stability of distributed neuromodulatory systems. This framework advances the hypothesis that even subtle reductions or dysregulation in iron availability, particularly within the tightly controlled Fe2+/Fe3+ redox couple, are sufficient to perturb core biochemical processes, including oxygen handling, mitochondrial respiration, and enzymatic catalysis. Iron acts as an essential cofactor for tyrosine hydroxylase in dopamine synthesis, participates in electron transfer within mitochondrial complexes, and contributes to redox buffering; thus, its imbalance may simultaneously impair neurotransmitter production and cellular energetics while promoting oxidative stress through aberrant redox cycling. Within this model, altered iron homeostasis destabilizes dopaminergic, adenosinergic, glutamatergic, and noradrenergic pathways, shifting cortico–striatal–thalamo–limbic networks toward increased excitability and reduced inhibitory tone. Dopaminergic dysfunction, adenosine A1 receptor downregulation, glutamatergic hyperactivity and locus coeruleus–mediated noradrenergic overactivity are therefore conceptualized not as isolated abnormalities, but as interdependent manifestations of a shared iron-sensitive regulatory axis. Their dynamic interactions across network nodes are proposed to shape sensory processing, motor output, and arousal regulation. This systems-level imbalance provides a mechanistic substrate for the core clinical features of restless legs syndrome, including sensory discomfort, motor restlessness, circadian symptom expression and sleep fragmentation. The model further suggests that clinical heterogeneity, biomarker variability and treatment-related augmentation arise from differential network susceptibility to iron-dependent perturbation, rather than from dysfunction within a single neurotransmitter pathway. Importantly, this framework is explicitly hypothesis-generating. The quantitative relationships linking iron chemistry and metabolism to neuromodulatory dynamics and large-scale network behaviour remain incompletely defined, and current evidence is heterogeneous. Future work integrating longitudinal imaging, molecular profiling and circuit-level interrogation will be required to determine whether iron-centred network instability can be reliably identified, biologically stratified and therapeutically targeted in restless legs syndrome
Paper: Restless Legs Syndrome: A Network Model of Iron-Dependent Neuromodulation—A Narrative Review. Oscar Arias-Carrión, et al. Brain Sci. 2026 May;16(5). PMC13204553, F2
Pathway figure: Hypothesis-driven network model of iron-dependent neuromodulatory instability in RLS
